Pathway figure: Model of DAF-2/IGFR pathway regulation by DPY-21
Paper: Unexpected Role for Dosage Compensation in the Control of Dauer Arrest, Insulin-Like Signaling, and FoxO Transcription Factor Activity in Caenorhabditis elegans. Kathleen J. Dumas, et al. Genetics. 2013 Jul;194(3):619-629. PMC3697968, F5
Automatic matches of the figure's words to Caenorhabditis elegans gene names (unchecked): dpy-21, daf-2, ist-1, age-1, pdk-1, eak-7, akt-2, akt-1, ftt-2, daf-16
Automatic matches of the figure's words to Homo sapiens gene names (unchecked): IST1, PDK1, AKT2, AKT1

Caption: Model of DAF-2/IGFR pathway regulation by DPY-21. In eak-7;akt-1 double mutant animals, activated DAF-16/FoxO promotes dauer arrest (left). In eak-7;akt-1 dpy-21 triple mutant animals, increased expression of ist-1, pdk-1, akt-2, and ftt-2 contributes to suppression of dauer arrest by promoting the inhibition of DAF-16/FoxO (right).
